Myb (MGI:MGI:97249)
Organism: Mus musculus
Type: Gene Ontology causal activity model

Annotated activities:
- Myb has DNA binding [PMID 21980308]
- Myb has DNA-binding transcription factor activity [PMID 12660151]
- Myb has WD40-repeat domain binding [PMID 16162816]
- Myb acts causally upstream of or within positive regulation of transcription by RNA polymerase II (input Rag2) [PMID 15094381]
- Myb acts causally upstream of or within cellular response to leukemia inhibitory factor [PMID 20439489]
- Myb acts causally upstream of or within B cell differentiation [PMID 17927961]
- Myb acts causally upstream of or within spleen development [PMID 19360001]
- Myb acts causally upstream of or within G1/S transition of mitotic cell cycle [PMID 12660151]
- Myb acts causally upstream of or within embryonic digestive tract development (results in development of gut) [PMID 10523863]
- Myb acts causally upstream of or within in utero embryonic development [PMID 10523863]
- Myb acts causally upstream of or within regulation of gene expression (occurs in embryo; input Bcl2) [PMID 10523863]
- Myb acts causally upstream of or within regulation of DNA-templated transcription [PMID 12660151]
- Myb acts causally upstream of or within cellular response to interleukin-6 [PMID 16162816]
- Myb acts causally upstream of or within calcium ion transport [PMID 12660151]
- Myb acts causally upstream of or within stem cell division [PMID 19360001]
- Myb acts causally upstream of or within thymus development [PMID 17927961]
- Myb acts causally upstream of or within myeloid cell differentiation [PMID 19360001]
- Myb acts causally upstream of or within homeostasis of number of cells [PMID 17927961]
- Myb acts causally upstream of or within regulation of gene expression [PMID 19360001]
- Myb has protein binding; input Ep300 [PMID 18684867]
- Myb has protein binding; input Mybbp1a [PMID 8302594]
- Myb has protein binding; input Traf7 [PMID 16162816]
Other statements:
- Myb (located in cytosol) [PMID 16162816]
- Myb (located in nucleus (part of erythrocyte; part of blood)) [PMID 16847320]
- Myb (located in nucleus) [PMID 12628004]